# SUMO1
Type: protein
Organism: Homo sapiens
Identifier: P63165
Protein name: Small ubiquitin-related modifier 1

Targets:
1. SUMO1 up-regulates PML by sumoylation at Lys160, Lys65, Lys490. PMID 9756909
2. SUMO1 up-regulates the activity of PML by sumoylation at Lys490, Lys65, Lys160. PMID 9756909